CRB3: pathway-derived functional interactions
Reactome functional interaction network. Organism: Homo sapiens.

CRB3 is functionally linked, without direction, to [same complex, shared input] PATJ.
CRB3 is inhibited by (-) [inhibition, same complex, shared input] PALS1.